Fur regulon
Enterococcus faecium DO, RegPrecise 3

Biological process: Iron homeostasis
Effector: Iron ion, (Fe2+)
Regulator family: FUR
Regulog: Fur - Enterococcaceae
Regulator type: Transcription factor
Regulation mode: repressor
Size: 8 genes in 4 operons
Method: comparative genomics reconstruction; positions are relative to the first gene's start codon

Regulated operons:
Operon cadA
  Site: AGTGATAGTTGTTTTCAAT at -130 (score 5)
  cadA (EfaeDRAFT_1458): Heavy metal-(Cd/Co/Hg/Pb/Zn)-translocating P-type ATPase:Heavy metal translocating P-type ATPase
Operon feoA-feoB
  Site: TGTGAGAATGATTCTCATT at -100 (score 5.9)
  feoA (EfaeDRAFT_1407): Ferrous iron transport protein A
  feoB (EfaeDRAFT_1408): Ferrous iron transport protein B
Operon cadA2
  Sites: AATAATAATCATTATAAAT at -141 (score 5.1); AATGATAACCATTATCGTT at -93 (score 5.6); AACCATTATCGTTCTCATT at -87 (score 4.7)
  cadA2 (EfaeDRAFT_0644): Heavy metal-(Cd/Co/Hg/Pb/Zn)-translocating P-type ATPase:Heavy metal translocating P-type ATPase
Operon yclN-yclO-yclP-yclQ
  Site: AATGAAAATCATTCTCAAT at -35 (score 6.1)
  yclN (EfaeDRAFT_1290): Iron compound ABC uptake transporter permease protein
  yclO (EfaeDRAFT_1291): Iron compound ABC uptake transporter permease protein
  yclP (EfaeDRAFT_1292): Iron compound ABC uptake transporter ATP-binding protein
  yclQ (EfaeDRAFT_1293): Iron compound ABC uptake transporter substrate-binding protein
